Metabolic engineering strategies for the biosynthesis of NMN
De novo biosynthesis and nicotinamide biotransformation of nicotinamide mononucleotide by engineered yeast cells. Yanna Ren, et al. Microb Biotechnol. 2024 Nov;17(11). PMC11549688, F1

Metabolic engineering strategies for the biosynthesis of NMN. Route 1, semi‐biosynthesis of NMN by feeding NAM during cell culture; Route 2, de novo biosynthesis of NMN by construction of heterologous NMN synthesis pathway. PEP, phosphoenolpyruvate; E4P, erythrose 4‐phosphate; R5P, ribose‐5‐phosphate; DAHP, 3‐deoxy‐D‐arabino‐heptulosonate‐7‐phosphate; EPSP, 5‐enolpyruvylshikimate 3‐phosphate; CHO, chorismate; AIDC, 2‐amino‐2‐deoxyisochorismate; DHHA, 2,3‐dihydro‐3‐hydroxyanthranilic acid; ACMS, 2‐amino‐3‐carboxymuconate semialdehyde; 3‐HAA, 3‐hydroxyanthranilic acid; PRPP, 5‐phosphoribosyl diphosphate; NaMN, nicotinic acid mononucleotide; QA, quinolinic acid; NA, nicotinic acid; NR, nicotinamide riboside. PhzE, ADIC synthase; PhzD, DHHA synthase; DhbX, DHHA dehydrogenase; NbaC, 3‐HAA 3,4‐dioxygenase; NadC, QA phosphoribosyl transferase; NadE, NMN synthase; Nampt, nicotinamide phosphoribosyltransferase; NiaP, transporter proteins for NAM; PnuC, transporter proteins for NMN; Aro4 and Aro3, DAHP synthetase; Aro1, pentafunctional aromatic protein; Aro2, chorismate synthase; PRS, PRPP synthase; 0361, nicotinamidase encoded by PAS_chr3_0361; 0598, hypothetical protein encoded by PAS_chr2‐1_0598; 0359, ribosylnicotinamide kinase encoded by PAS_chr2‐2_0359; 0685, nucleotidase encoded by PAS_chr2‐1_0685

Possible Homo sapiens genes, matched automatically to the figure's text: PAEP, PREP, PTPN22, STAC3, CYP19A1, NAMPT, BEX3
